Naaladl2 (MGI:MGI:2685867)
GO-CAM causal activity model. Organism: Mus musculus.

Annotated activities:
- Naaladl2 acts causally upstream of or within response to bacterium [expression pattern: PMID 23012479]
- Naaladl2 has no recorded molecular function [no data found: GO_REF:0000015]